MNXR205193: reaction in the MetaNetX namespace

Reaction: N-acetyl-beta-neuraminate (MNXM1106047) + GT1b (MNXM1564006) = GQ1b (MNXM1564001) + H2O (WATER)
Not balanced or not checked.
Compounds:
- N-acetyl-beta-neuraminate (MNXM1106047; chebi:58705), C11H18NO9, charge -1, SMILES CC(=O)N[C@H]1[C@H]([C@H](O)[C@H](O)CO)O[C@](O)(C(=O)[O-])C[C@@H]1O
- GT1b (MNXM1564006; vmhM:gt1b_hs), C78H127N5O47*, charge -3, SMILES [*]C(=O)N[C@@H](CO[C@@H]1O[C@H](CO)[C@@H](O[C@@H]2O[C@H](CO)[C@H](O[C@@H]3O[C@H](CO)[C@H](O)[C@H](O[C@@H]4O[C@H](CO)[C@H](O)[C@H](O[C@]5(C(=O)[O-])C[C@H](O)[C@@H](NC(C)=O)C([C@H](O)[C@H](O)CO)O5)[C@H]4O)[C@H]3NC(C)=O)[C@H](O[C@]3(C(=O)[O-])C[C@H](O)[C@@H](NC(C)=O)C([C@H](O)[C@@H](CO)O[C@]4(C(=O)[O-])C[C@H](O)[C@@H](NC(C)=O)C([C@H](O)[C@H](O)CO)O4)O3)[C@H]2O)[C@H](O)[C@H]1O)[C@H](O)/C=C/CCCCCCCCCCCCC
- GQ1b (MNXM1564001; vmhM:gq1b_hs), C89H143N6O55*, charge -4, SMILES [*]C(=O)N[C@@H](CO[C@@H]1O[C@H](CO)[C@@H](O[C@@H]2O[C@H](CO)[C@H](O[C@@H]3O[C@H](CO)[C@H](O)[C@H](O[C@@H]4O[C@H](CO)[C@H](O)[C@H](O[C@]5(C(=O)[O-])C[C@H](O)[C@@H](NC(C)=O)C([C@H](O)[C@@H](CO)O[C@]6(C(=O)[O-])C[C@H](O)[C@@H](NC(C)=O)C([C@H](O)[C@H](O)CO)O6)O5)[C@H]4O)[C@H]3NC(C)=O)[C@H](O[C@]3(C(=O)[O-])C[C@H](O)[C@@H](NC(C)=O)C([C@H](O)[C@@H](CO)O[C@]4(C(=O)[O-])C[C@H](O)[C@@H](NC(C)=O)C([C@H](O)[C@H](O)CO)O4)O3)[C@H]2O)[C@H](O)[C@H]1O)[C@H](O)/C=C/CCCCCCCCCCCCC
- H2O (WATER; mnx:WATER), H2O, charge 0, SMILES [H]O[H]

The same reaction in each source database:
- VMH HMR_0847: Water + GQ1b => N-acetylneuraminate + GT1b
- VMH NEU36e: Water + GQ1b => N-acetylneuraminate + GT1b
